# KIF2A mutation
KEGG variant 3796v1, Homo sapiens
Type: Loss of function
Gene: KIF2A  kinesin family member 2A

Variations:
- mutations; OmimVar: 602591

Networks:
- Regulation of kinetochore-microtubule interactions (nt06515)
- Cytoskeleton in neurons (nt06541)

Diseases:
- Complex cortical dysplasia with other brain malformations (H01881)

References:
- Poirier K et al. Mutations in TUBG1, DYNC1H1, KIF5C and KIF2A cause malformations of cortical development and microcephaly. Nat Genet 45:639-47 (2013) doi:10.1038/ng.2613
